Synechococcus elongatus PCC 7942: enzymatic reactions outside pathways, EC 4.1

Source: SynelCyc

Reactions:
- uroporphyrinogen-I + 4 H+ <=> coproporphyrinogen I + 4 CO2 (EC 4.1.1.37; RXN-10642)
   enzyme: uroporphyrinogen decarboxylase, encoded by hemE (SYNPCC7942_1086); located in cytosol
- 4-hydroxy-2-oxoglutarate <=> glyoxylate + pyruvate (EC 4.1.3.16; 4OH2OXOGLUTARALDOL-RXN)
   enzyme: 4-hydroxy-2-oxoglutarate aldolase, encoded by eda (SYNPCC7942_0017)
- a very-long-chain fatty aldehyde <=> an alkane + carbon monoxide (EC 4.1.99.5; RXN-1025)
   enzyme: aldehyde decarbonylase, encoded by SYNPCC7942_1593
- a DNA containing a cyclobutane pyrimidine dimer <=> two adjacent pyrimidine nucleosides in DNA (EC 4.1.99.3; DEOXYRIBODIPYRIMIDINE-PHOTOLYASE-RXN)
   enzyme: Deoxyribodipyrimidine photolyase, encoded by phrA (SYNPCC7942_0112)
   enzyme: deoxyribodipyrimidine photolyase, encoded by phr (SYNPCC7942_1867)
- L-threonine 3-O-phosphate + H+ <=> (R)-1-amino-2-propanol O-2-phosphate + CO2 (EC 4.1.1.81; 4.1.1.81-RXN)
   enzyme: L-threonine-O-3-phosphate decarboxylase, putative, encoded by cobD (SYNPCC7942_1109)
- a long-chain fatty aldehyde <=> an alkane + carbon monoxide (EC 4.1.99; RXN-13281)
   enzyme: aldehyde decarbonylase, encoded by SYNPCC7942_1593
- H+ + L-2,4-diaminobutanoate <=> propane-1,3-diamine + CO2 (EC 4.1.1.86; 4.1.1.86-RXN)
   enzyme: L-2,4-diaminobutyrate decarboxylase, encoded by ddc (SYNPCC7942_2310)
- H+ + 3-octaprenyl-4-hydroxybenzoate <=> 2-octaprenylphenol + CO2 (EC 4.1.1.98; 3-OCTAPRENYL-4-OHBENZOATE-DECARBOX-RXN)
   enzyme: 3-octaprenyl-4-hydroxybenzoate carboxy-lyase, encoded by ubiD (SYNPCC7942_1910)
- β-D-fructofuranose 1-phosphate <=> glycerone phosphate + D-glyceraldehyde (EC 4.1.2.13; RXN-8631)
   enzyme: ketose-bisphosphate aldolase, encoded by cbbA (SYNPCC7942_1443)
- 7,8-dihydromonapterin <=> glycolaldehyde + 6-hydroxymethyl-7,8-dihydropterin (EC 4.1.2.25; RXN-10857)
   enzyme: dihydroneopterin aldolase, encoded by folB (SYNPCC7942_0040)
- phosphate + β-D-fructofuranose 6-phosphate <=> H2O + D-erythrose 4-phosphate + acetyl phosphate (EC 4.1.2.22; FRUCTOSE-6-PHOSPHATE-PHOSPHOKETOLASE-RXN)
   enzyme: Fructose-6-phosphate phosphoketolase, encoded by xfp (SYNPCC7942_2080)
